web (ZFIN:ZDB-GENE-070117-2463)
Organism: Danio rerio
Type: Gene Ontology causal activity model

Annotated activities:
- ZDB-GENE-070117-2463 acts causally upstream of or within heart contraction [mutant phenotype: PMID 9007249]